Enzyme: Deleted entry
EC 2.6.1.25
Class: Transferases > Transferring nitrogenous groups > Transaminases

Comment:
- Deleted entry: thyroxine transaminase. Now included with EC 2.6.1.24 diiodotyrosine transaminase

History:
- EC 2.6.1.25 created 1972, deleted 1984
